Organism: Homo sapiens

Complexes listed under this subunit:
- [this subunit] x4 [PDB; PDB:1k8f]
- adenylyl cyclase complex: PHLPP1, CAP2, [this subunit], PHLPP2 [Compleat; PMID 2455217]

Subunit: CAP1